archaetidylinositol biosynthesis (MetaCyc pathway; reactions matched in BKMS-react)

1. CDP-2,3-bis-(O-phytanyl)-sn-glycerol + 1L-myo-inositol 1-phosphate = CMP + 1-archaetidyl-1D-myo-inositol 3-phosphate
   enzyme: inositol-3-phosphate synthase (EC 5.5.1.4) [Homo sapiens ISYNA1; Mus musculus Isyna1; Saccharomyces cerevisiae S288C INO1; Arabidopsis thaliana IPS1, IPS2, IPS3]; archaetidylinositol phosphate synthase (EC 2.7.8.39); phosphatidylinositol phosphate synthase (EC 2.7.8.B13)
   note: natural substrates
   ids: MetaCyc RXN-14403; BRENDA BR50489,BS445288
2. CDP-2,3-bis-O-geranylgeranyl-sn-glycerol + 1D-myo-inositol 3-monophosphate = 2,3-bis-O-geranylgeranyl-sn-glycero-1-phospho-1'-myo-inositol 3-phosphate + CMP + H+
   enzyme:  (EC 2.7.8)
   note: natural substrates
   ids: MetaCyc RXN-10933
3. 2,3-bis-O-phytanyl-sn-glycero-1-phospho-1'-myo-inositol 3-phosphate + H2O = 2,3-bis-O-phytanyl-sn-glycero-1-phospho-1'-myo-inositol + phosphate
   enzyme: no enzyme assigned
   note: natural substrates
   ids: MetaCyc RXN-14404
4. 2,3-bis-O-geranylgeranyl-sn-glycero-1-phospho-1'-myo-inositol 3-phosphate + H2O = 2,3-bis-O-geranylgeranyl-sn-glycero-1-phospho-1'-myo-inositol + phosphate
   enzyme: no enzyme assigned
   note: natural substrates
   ids: MetaCyc RXN-10934
Gene names in square brackets are Swiss-Prot proteins with that EC number.